# kinase inhibitor 2 [PMID: 30199702]
Type: synthetic organic

Targets:
1. CDC like kinase 4 [CLK4] (inhibitor, inhibition, non-selective; pIC50 7.1; human; PMID 30199702)
2. cyclin dependent kinase 1 [CDK1] (inhibitor, inhibition, non-selective; pIC50 7.2; human; PMID 30199702)
3. cyclin dependent kinase 2 [CDK2] (inhibitor, inhibition, non-selective; pIC50 7.2; human; PMID 30199702)
4. cyclin dependent kinase 5 [CDK5] (inhibitor, inhibition, non-selective; pIC50 7.3; human; PMID 30199702)
5. cyclin dependent kinase 9 [CDK9] (inhibitor, inhibition, non-selective; pIC50 7.3; human; PMID 30199702)
6. dual specificity tyrosine phosphorylation regulated kinase 3 [DYRK3] (inhibitor, inhibition, non-selective; pIC50 6.4; human; PMID 30199702)